Organisms with evidence: Escherichia coli K-12, Saccharomyces cerevisiae, Chlamydomonas reinhardtii, Homo sapiens
Source: MetaCyc

Reactions in order:
1. arsenate [out] + H+ [out] => H+ + arsenate
   enzyme: arsenate:H+ symporter [Escherichia coli], encoded by pitB (b2987), pitA (b3493)
2. arsenate [out] + ATP + H2O => arsenate + ADP + phosphate + H+ (EC 7.3.2.1)
   enzyme: phosphate ABC transporter, gene not recorded
3. arsenate + glutathione + a reduced glutaredoxin + 2 H+ => arsenous acid + a [glutaredoxin]-glutathione dithiol + H2O (EC 1.20.4.1)
   enzyme: cytoplasmic arsenate reductase [Saccharomyces cerevisiae], encoded by ACR2 (YPR200C); inhibited by arsenite
   enzyme: cytoplasmic arsenate reductase [Chlamydomonas reinhardtii], encoded by Cre07.g352550.t1.1, Cre01.g024850.t1.2 (A8HQ36)
   enzyme: cytoplasmic arsenate reductase [Homo sapiens], encoded by GSTO1 (P78417)
   follows step 1
4. arsenous acid + 3 glutathione => arsenic triglutathione + 3 H2O (spontaneous)
5. arsenic triglutathione + an [ArsD arsenite metallochaperone] => an arsenite-[ArsD arsenite metallochaperone] complex + 3 glutathione
   enzyme: ArsD arsenite metallochaperone, gene not recorded
6. ATP + an arsenite-[ArsD arsenite metallochaperone] complex + 4 H2O => ADP + phosphate + arsenous acid [out] + an [ArsD arsenite metallochaperone] + H+ (EC 7.3.2.7)
   enzyme: arsenous acid-transporting ATPase, gene not recorded

Genes (6): pitB, pitA, ACR2, Cre07.g352550.t1, GSTO1, Cre01.g024850.t1.2

This is the pathway arsenate detoxification I

Identifier: PWY-8264
Pathway class: Arsenate Detoxification
Expected taxonomic range: Archaea; Pseudomonadota; Bacillota
Key reactions: ArsD arsenite metallochaperone
